Organism: Homo sapiens

Regulation collected from pathway and interaction resources:
AR (Androgen receptor) regulates transcription of [this gene product] [HTRIdb; PMID 20610535]
Phosphorylation at Ser56 by PAK5 [PhosphoSite]
Phosphorylation at Ser59 by PAK5 [PhosphoSite]
Phosphorylation at Thr63 by PAK5 [PhosphoSite]
Phosphorylation at Ser64 by PAK5 [PhosphoSite]

Intercellular roles and location: intracellular, transmembrane, transmembrane predicted

Target: SNPH
Identifier: O15079
Protein name: Syntaphilin